Drug: Pirazolac (USAN/INN)
KEGG drug D05493

[Properties]
Formula: C17H12ClFN2O2
Exact mass: 330.0571
Mol weight: 330.74

[Efficacy]
Anti-inflammatory, Antirheumatic

[Comment]
Nonsteroidal anti-inflammatory drug (NSAID)

[Cross-references]
CAS: 71002-09-0
PubChem: 47207162
LigandBox: D05493
NIKKAJI: J19.084E
